# Heparosan-N-sulfate L-iduronate
KEGG compound C04073
Also called: Poly[(1->4)-alpha-L-iduronosyl-(1->4)-N-sulfo-alpha-D-glucosaminyl]

[Properties]
- Formula: C12H19NO14SR2

[Reactions]
- Heparosan-N-sulfate D-glucuronate <=> Heparosan-N-sulfate L-iduronate (R04389, EC 5.1.3.17)

[Comment]
- The disaccharide repeating unit is shown here.
- R = linear polysaccharide

[Cross-references]
- PubChem: 6768
- ChEBI: 17174
